MNXR154839: reaction in the MetaNetX namespace

Reaction: But-2-enoyl-[acyl-carrier protein] + NADPH = Butyryl acyl carrier protein + NADP(+)
Not balanced or not checked.

The same reaction in each source database:
- BiGG B2BO: Nicotinamide adenine dinucleotide phosphate + Butyryl acyl carrier protein = H+ + Nicotinamide adenine dinucleotide phosphate - reduced + But-2-enoyl-[acyl-carrier protein]
